Chloroalkane and chloroalkene degradation (pathway)

ModelSEED model template for Gram-negative bacteria, version 7. Each reaction is followed by the functional roles that bring it into a model.

H2O + Dutch liquid <=> H+ + Cl- + 2-Chloroethanol (rxn03596; conditional)
H2O + Dichloromethane <=> Formaldehyde + 2 H+ + 2 Cl- (rxn00428; conditional)
H2O + trans-1,3-Dichloropropene <=> H+ + Cl- + trans-3-Chloro-2-propene-1-ol (rxn03668; conditional)
NAD + trans-3-Chloro-2-propene-1-ol <=> NADH + H+ + 3-Chloroallyl aldehyde (rxn14054; conditional)
H2O + cis-1,3-Dichloropropene <=> H+ + Cl- + cis-3-Chloro-2-propene-1-ol (rxn03669; conditional)
NAD + cis-3-Chloro-2-propene-1-ol <=> NADH + H+ + cis-3-Chloroallyl aldehyde (rxn14089; conditional)
H2O + trans-3-Chloroacrylic acid <=> H+ + Cl- + 3-Oxopropanoate (rxn06906; conditional)
H+ + 3-Oxopropanoate => CO2 + Acetaldehyde (rxn04782; conditional)
Acetaldehyde <=> H2O + Ethyne (rxn03681; conditional)
H2O + ATP + H+ + Ethyne + Reducedferredoxin => ADP + Phosphate + Ethylene + Oxidizedferredoxin (rxn06926; conditional)
NADH + O2 + H+ + Ethylene => H2O + NAD + Ethylene oxide (rxn03744; conditional)
NAD + CoA + Ethylene oxide <=> NADH + Acetyl-CoA + H+ (rxn03653; gapfilling)
H2O + cis-3-Chloroacrylic acid <=> H+ + Cl- + 3-Oxopropanoate (rxn06907; conditional)
Pyrroloquinoline-quinone + 2-Chloroethanol <=> PQQH2 + 2-Chloroethanal (rxn03597; conditional)
H2O + NAD + 2-Chloroethanal <=> NADH + 2 H+ + Chloroacetic acid (rxn03598; conditional)
H2O + Ethylene oxide <=> 1,2-Ethanediol (rxn04074; conditional)